# Mepivacaine
KEGG compound C07528

Properties:
- Formula: C15H22N2O
- Exact mass: 246.1732
- Mol weight: 246.35

Comment:
- Same as: D08181

Cross-references:
- CAS: 96-88-8
- PubChem: 9731
- ChEBI: 6759
- NIKKAJI: J4.726K
